# Alginic acid (NF)
KEGG drug D02324

[Properties]
  Formula: (C6H8O6)n

[Efficacy]
  Pharmaceutic aid (emulsifying, tablet binder)

[Class]
  Gastrointestinal agent
  DG01975  Agents for peptic ulcer
  DG02008  Gastric mucosal protectant

[Classification]
  Anatomical Therapeutic Chemical (ATC) classification > A ALIMENTARY TRACT AND METABOLISM > A02 DRUGS FOR ACID RELATED DISORDERS > A02B DRUGS FOR PEPTIC ULCER AND GASTRO-OESOPHAGEAL REFLUX DISEASE (GORD) > A02BX Other drugs for peptic ulcer and gastro-oesophageal reflux disease (GORD) > A02BX13 Alginic acid
  Drug groups > Gastrointestinal agent > DG01975  Agents for peptic ulcer > DG02008  Gastric mucosal protectant > DG00028  Alginic acid

[Comment]
  Same as: C01768
  ATC code: A02BX13
  Chemical structure group: DG00028
  Product (DG00028): D03336<JP>

[Cross-references]
  CAS: 9005-32-7
  PubChem: 7849383
  ChEBI: 17548 7765
  J-GLOBAL: J209.118F
